Pathway figure: Harmful molecular mechanisms in sepsis
Paper: Harmful molecular mechanisms in sepsis. Daniel Rittirsch, et al. Nat Rev Immunol. ;8(10):776-787. PMC2786961, Figure 4

Caption: The balance between the two branches of the autonomic nervous system (ANS) can direct the inflammatory response towards pro- or anti-inflammatory outcomes. Whereas activation of the cholinergic anti-inflammatory pathway (part of parasympathetic branch of the ANS) dampens inflammation, stimulation of the adrenergic pathways leads to amplification of the inflammatory response. a. In the adrenergic pro-inflammatory pathway, high concentrations of circulating catecholamines amplify the initial inflammatory response, particularly in the early phase of sepsis. Sources for catecholamine production and release are the adrenal medulla, sympathetic neurons and leukocytes (phagocytic cells and lymphocytes). Catecholamines exert their immunomodulatory effects through α- and β-adrenergic receptors that are expressed by various cell types, resulting in the increased release of pro-inflammatory mediators. b. By contrast, the activation of the cholinergic anti-inflammatory pathway in sepsis attenuates the inflammatory response. These effects are mediated through engagement of α7-nicotinic acetylcholine receptors (α7nAChRs). Acetylcholine is released following vagus-nerve stimulation, resulting in inhibition of the synthesis and release of pro-inflammatory mediators such as high-mobility group box 1 protein and tumour-necrosis factor.
